Pathway figure: Circadian clock pathway mapped with relative expression levels (T1 vs
Paper: A Transcriptomic Analysis Reveals Diverse Regulatory Networks That Respond to Cold Stress in Strawberry (Fragaria×ananassa). Yong Zhang, et al. Int J Genomics. 2019;2019:7106092. PMC6701341, F5
Automatic matches of the figure's words to Homo sapiens gene names (unchecked): PRL, INA, IGH

Caption: Circadian clock pathway mapped with relative expression levels (T1 vs. CK). Gene ID of F. vesca is indicated at the corresponding gene node if there is.
